Copper Sulfate (part 2 of 2)
Gallus gallus, Comparative Toxicogenomics Database, MeSH D019327

- Arsenic Trioxide promotes the reaction [Copper Sulfate results in increased expression of PTGES mRNA] (PMID 31473897, 32678762)
- [Copper Sulfate co-treated with Arsenic Trioxide] results in increased expression of PTGES mRNA (PMID 29054015)
- Copper Sulfate promotes the reaction [Arsenic Trioxide results in increased expression of PTGES mRNA] (PMID 31473897, 32678762)
- [Arsenic Trioxide co-treated with Copper Sulfate] results in increased expression of PTGS2 mRNA (PMID 29288301, 29569195, 29705531)
- [Arsenic Trioxide co-treated with Copper Sulfate] results in increased expression of PTGS2 protein (PMID 29569195, 29705531, 31473897)
- Arsenic Trioxide promotes the reaction [Copper Sulfate results in increased expression of PTGS2 mRNA] (PMID 31473897, 32678762)
- [Copper Sulfate co-treated with Arsenic Trioxide] results in increased expression of PTGS2 mRNA (PMID 29054015)
- Copper Sulfate promotes the reaction [Arsenic Trioxide results in increased expression of PTGS2 mRNA] (PMID 31473897, 32678762)
- Copper Sulfate promotes the reaction [Arsenic Trioxide results in increased expression of PTGS2 protein] (PMID 31473897)
- [Arsenic Trioxide co-treated with Copper Sulfate] results in increased expression of TMBIM4 mRNA (PMID 29569195, 30543957)
- Arsenic Trioxide promotes the reaction [Copper Sulfate results in increased expression of TMBIM4 mRNA] (PMID 32678762)
- Copper Sulfate promotes the reaction [Arsenic Trioxide results in increased expression of TMBIM4 mRNA] (PMID 32678762)
- [Arsenic Trioxide co-treated with Copper Sulfate] results in increased expression of TNF protein (PMID 29569195, 29705531, 31473897)
- Arsenic Trioxide promotes the reaction [Copper Sulfate results in increased expression of TNF protein] (PMID 31473897)
- [Copper Sulfate co-treated with Arsenic Trioxide] results in increased expression of TNF protein (PMID 29054015)
- Copper Sulfate promotes the reaction [Arsenic Trioxide results in increased expression of TNF protein] (PMID 31473897)
- Arsenic Trioxide affects the reaction [Copper Sulfate results in increased expression of TP53 protein] (PMID 32678762)
- [Arsenic Trioxide co-treated with Copper Sulfate] results in increased expression of TP53 mRNA (PMID 29569195, 30543957)
- [Arsenic Trioxide co-treated with Copper Sulfate] results in increased expression of TP53 protein (PMID 29569195, 30543957)
- Arsenic Trioxide promotes the reaction [Copper Sulfate results in increased expression of TP53 mRNA] (PMID 32678762)
- Copper Sulfate promotes the reaction [Arsenic Trioxide results in increased expression of TP53 mRNA] (PMID 32678762)
- Copper Sulfate promotes the reaction [Arsenic Trioxide results in increased expression of TP53 protein] (PMID 32678762)

Effects on cell and tissue processes:
- [Arsenic Trioxide co-treated with Copper Sulfate] results in increased 3-hydroxybutyrate dehydrogenase activity, in Heart (PMID 29035754)
- Copper Sulfate results in increased 3-hydroxybutyrate dehydrogenase activity, in Heart (PMID 29035754)
- [Arsenic Trioxide co-treated with Copper Sulfate] results in increased apoptotic chromosome condensation, in Thymus Gland (PMID 30543957)
- Copper Sulfate results in increased apoptotic chromosome condensation, in Thymus Gland (PMID 30543957)
- Acetylcysteine inhibits the reaction [Copper Sulfate results in increased apoptotic process], in Hepatocytes, Cells, Cultured (PMID 30389602)
- [Arsenic Trioxide co-treated with Copper Sulfate] results in increased apoptotic process, in Liver (PMID 29569195)
- [Arsenic Trioxide co-treated with Copper Sulfate] results in increased apoptotic process, in Wings, Animal (PMID 29778937)
- [Arsenic Trioxide co-treated with Copper Sulfate] results in increased apoptotic process, in Leg (PMID 29778937)
- [Arsenic Trioxide co-treated with Copper Sulfate] results in increased apoptotic process, in Brain (PMID 32678762)
- Arsenic Trioxide promotes the reaction [Copper Sulfate results in increased apoptotic process], in Thymus Gland (PMID 30543957)
- Copper Sulfate promotes the reaction [Arsenic Trioxide results in increased apoptotic process], in Thymus Gland (PMID 30543957)
- Copper Sulfate results in increased apoptotic process, in Hepatocytes, Cells, Cultured (PMID 30389602)
- Copper Sulfate results in increased apoptotic process, in Liver (PMID 29569195)
- Copper Sulfate results in increased apoptotic process, in Wings, Animal (PMID 29778937)
- Copper Sulfate results in increased apoptotic process, in Leg (PMID 29778937)
- Copper Sulfate results in increased apoptotic process, in Thymus Gland (PMID 30543957)
- Copper Sulfate results in increased apoptotic process, in Brain (PMID 32678762)
- [Arsenic Trioxide co-treated with Copper Sulfate] results in increased autolysosome, in Thymus Gland (PMID 30543957)
- Copper Sulfate results in increased autophagosome, in Thymus Gland (PMID 30543957)
- Copper Sulfate results in increased autophagosome assembly, in Heart (PMID 29035754)
- [Arsenic Trioxide co-treated with Copper Sulfate] results in increased autophagy (PMID 29778937)
- Copper Sulfate results in increased autophagy (PMID 29778937)
- Acetylcysteine inhibits the reaction [Copper Sulfate results in decreased cell growth], in Hepatocytes, Cells, Cultured (PMID 30389602)
- Copper Sulfate results in decreased cell growth, in Hepatocytes, Cells, Cultured (PMID 30389602)
- [Arsenic Trioxide co-treated with Copper Sulfate] results in increased cholesterol biosynthetic process, in Heart (PMID 29035754)
- Copper Sulfate results in increased cholesterol biosynthetic process, in Heart (PMID 29035754)
- [Arsenic Trioxide co-treated with Copper Sulfate] results in increased creatine kinase activity, in Heart (PMID 29035754)
- Copper Sulfate results in increased creatine kinase activity, in Heart (PMID 29035754)
- [Arsenic Trioxide co-treated with Copper Sulfate] results in increased glial cell proliferation, in Brain, Neuroglia (PMID 32678762)
- Copper Sulfate results in increased glial cell proliferation, in Brain, Neuroglia (PMID 32678762)
- Acetylcysteine inhibits the reaction [Copper Sulfate results in decreased glutathione biosynthetic process], in Hepatocytes, Cells, Cultured (PMID 30389602)
- [Arsenic Trioxide co-treated with Copper Sulfate] affects glutathione biosynthetic process, in Liver (PMID 29569195)
- [Arsenic Trioxide co-treated with Copper Sulfate] results in decreased glutathione biosynthetic process, in Cerebrum (PMID 29054015)
- [Arsenic Trioxide co-treated with Copper Sulfate] results in decreased glutathione biosynthetic process, in Cerebellum (PMID 29054015)
- [Arsenic Trioxide co-treated with Copper Sulfate] results in decreased glutathione biosynthetic process, in Brain Stem (PMID 29054015)
- [Arsenic Trioxide co-treated with Copper Sulfate] results in decreased glutathione biosynthetic process, in Muscle, Skeletal (PMID 30096535)
- [Arsenic Trioxide co-treated with Copper Sulfate] results in decreased glutathione biosynthetic process, in Thymus Gland (PMID 30543957)
- Arsenic Trioxide promotes the reaction [Copper Sulfate results in decreased glutathione biosynthetic process], in Heart (PMID 29035754)
- Copper Sulfate affects glutathione biosynthetic process, in Liver (PMID 29569195)
- Copper Sulfate results in decreased glutathione biosynthetic process, in Hepatocytes, Cells, Cultured (PMID 30389602)
- Copper Sulfate results in decreased glutathione biosynthetic process, in Cerebrum (PMID 29054015)
- Copper Sulfate results in decreased glutathione biosynthetic process, in Cerebellum (PMID 29054015)
- Copper Sulfate results in decreased glutathione biosynthetic process, in Brain Stem (PMID 29054015)
- Copper Sulfate results in decreased glutathione biosynthetic process, in Heart (PMID 29035754)
- Copper Sulfate results in decreased glutathione biosynthetic process, in Muscle, Skeletal (PMID 30096535)
- Copper Sulfate results in decreased glutathione biosynthetic process, in Thymus Gland (PMID 30543957)
- Arsenic Trioxide affects the reaction [[Copper Sulfate affects glutathione metabolic process] which affects the abundance of Glutathione], in Rectum (PMID 31473897)
- [Arsenic Trioxide co-treated with Copper Sulfate] affects glutathione metabolic process, in Rectum (PMID 31473897)
- [[Arsenic Trioxide co-treated with Copper Sulfate] affects glutathione metabolic process] which affects the abundance of Glutathione, in Rectum (PMID 31473897)
- Copper Sulfate affects glutathione metabolic process, in Rectum (PMID 31473897)
- [Copper Sulfate affects glutathione metabolic process] which affects the abundance of Glutathione, in Rectum (PMID 31473897)
- [Arsenic Trioxide co-treated with Copper Sulfate] affects glutathione peroxidase activity, in Duodenum (PMID 29705531)
- [Arsenic Trioxide co-treated with Copper Sulfate] affects glutathione peroxidase activity, in Jejunum (PMID 29705531)
- [Arsenic Trioxide co-treated with Copper Sulfate] affects glutathione peroxidase activity, in Ileum (PMID 29705531)
- [Arsenic Trioxide co-treated with Copper Sulfate] results in decreased glutathione peroxidase activity, in Cerebrum (PMID 29054015)
- [Arsenic Trioxide co-treated with Copper Sulfate] results in decreased glutathione peroxidase activity, in Cerebellum (PMID 29054015)
- [Arsenic Trioxide co-treated with Copper Sulfate] results in decreased glutathione peroxidase activity, in Brain Stem (PMID 29054015)
- [Arsenic Trioxide co-treated with Copper Sulfate] results in decreased glutathione peroxidase activity, in Heart (PMID 29035754)
- [Arsenic Trioxide co-treated with Copper Sulfate] results in decreased glutathione peroxidase activity, in Liver (PMID 29569195)
- [Arsenic Trioxide co-treated with Copper Sulfate] results in decreased glutathione peroxidase activity, in Wings, Animal (PMID 29778937)
- [Arsenic Trioxide co-treated with Copper Sulfate] results in decreased glutathione peroxidase activity, in Leg (PMID 29778937)
- [Arsenic Trioxide co-treated with Copper Sulfate] results in decreased glutathione peroxidase activity, in Rectum (PMID 31473897)
- Arsenic Trioxide promotes the reaction [Copper Sulfate results in decreased glutathione peroxidase activity], in Rectum (PMID 31473897)
- Copper Sulfate affects glutathione peroxidase activity, in Duodenum (PMID 29705531)
- Copper Sulfate affects glutathione peroxidase activity, in Jejunum (PMID 29705531)
- Copper Sulfate affects glutathione peroxidase activity, in Ileum (PMID 29705531)
- Copper Sulfate promotes the reaction [Arsenic Trioxide results in decreased glutathione peroxidase activity], in Rectum (PMID 31473897)
- Copper Sulfate results in decreased glutathione peroxidase activity, in Cerebrum (PMID 29054015)
- Copper Sulfate results in decreased glutathione peroxidase activity, in Cerebellum (PMID 29054015)
- Copper Sulfate results in decreased glutathione peroxidase activity, in Brain Stem (PMID 29054015)
- Copper Sulfate results in decreased glutathione peroxidase activity, in Heart (PMID 29035754)
- Copper Sulfate results in decreased glutathione peroxidase activity, in Liver (PMID 29569195)
- Copper Sulfate results in decreased glutathione peroxidase activity, in Wings, Animal (PMID 29778937)
- Copper Sulfate results in decreased glutathione peroxidase activity, in Leg (PMID 29778937)
- Copper Sulfate results in decreased glutathione peroxidase activity, in Rectum (PMID 31473897)
- [Arsenic Trioxide co-treated with Copper Sulfate] results in increased inflammatory response, in Brain (PMID 32678762)
- Acetylcysteine inhibits the reaction [Copper Sulfate results in increased lactate dehydrogenase activity], in Hepatocytes, Cells, Cultured (PMID 30389602)
- [Arsenic Trioxide co-treated with Copper Sulfate] results in increased lactate dehydrogenase activity, in Heart (PMID 29035754)
- Copper Sulfate results in increased lactate dehydrogenase activity, in Hepatocytes, Cells, Cultured (PMID 30389602)
- Copper Sulfate results in increased lactate dehydrogenase activity, in Heart (PMID 29035754)
- Acetylcysteine inhibits the reaction [Copper Sulfate results in increased L-aspartate:2-oxoglutarate aminotransferase activity], in Hepatocytes, Cells, Cultured (PMID 30389602)
- [Arsenic Trioxide co-treated with Copper Sulfate] results in increased L-aspartate:2-oxoglutarate aminotransferase activity, in Heart (PMID 29035754)
- Copper Sulfate results in increased L-aspartate:2-oxoglutarate aminotransferase activity, in Hepatocytes, Cells, Cultured (PMID 30389602)
- Copper Sulfate results in increased L-aspartate:2-oxoglutarate aminotransferase activity, in Heart (PMID 29035754)
- Copper Sulfate results in increased leukocyte migration involved in inflammatory response, in Testis (PMID 29288301)
- Acetylcysteine inhibits the reaction [Copper Sulfate results in increased lipid catabolic process], in Hepatocytes, Cells, Cultured (PMID 30389602)
- [Arsenic Trioxide co-treated with Copper Sulfate] affects lipid catabolic process, in Rectum (PMID 31473897)
- [[Arsenic Trioxide co-treated with Copper Sulfate] affects lipid catabolic process] which results in increased abundance of Malondialdehyde, in Rectum (PMID 31473897)
- [Arsenic Trioxide co-treated with Copper Sulfate] results in increased lipid catabolic process, in Liver (PMID 29569195)
- [Arsenic Trioxide co-treated with Copper Sulfate] results in increased lipid catabolic process, in Duodenum (PMID 29705531)
- [Arsenic Trioxide co-treated with Copper Sulfate] results in increased lipid catabolic process, in Jejunum (PMID 29705531)
- [Arsenic Trioxide co-treated with Copper Sulfate] results in increased lipid catabolic process, in Ileum (PMID 29705531)
- [Arsenic Trioxide co-treated with Copper Sulfate] results in increased lipid catabolic process, in Wings, Animal (PMID 29778937)
- [Arsenic Trioxide co-treated with Copper Sulfate] results in increased lipid catabolic process, in Leg (PMID 29778937)
- [Arsenic Trioxide co-treated with Copper Sulfate] results in increased lipid catabolic process, in Thymus Gland (PMID 30543957)
- Arsenic Trioxide promotes the reaction [Copper Sulfate results in increased lipid catabolic process], in Heart (PMID 29035754)
- Copper Sulfate affects lipid catabolic process, in Rectum (PMID 31473897)
- [Copper Sulfate affects lipid catabolic process] which results in increased abundance of Malondialdehyde, in Rectum (PMID 31473897)
- [Copper Sulfate co-treated with Arsenic Trioxide] results in increased lipid catabolic process, in Cerebrum (PMID 29054015)
- [Copper Sulfate co-treated with Arsenic Trioxide] results in increased lipid catabolic process, in Cerebellum (PMID 29054015)
- [Copper Sulfate co-treated with Arsenic Trioxide] results in increased lipid catabolic process, in Brain Stem (PMID 29054015)
- Copper Sulfate results in increased lipid catabolic process, in Hepatocytes, Cells, Cultured (PMID 30389602)
- Copper Sulfate results in increased lipid catabolic process, in Cerebrum (PMID 29054015)
- Copper Sulfate results in increased lipid catabolic process, in Cerebellum (PMID 29054015)
- Copper Sulfate results in increased lipid catabolic process, in Brain Stem (PMID 29054015)
- Copper Sulfate results in increased lipid catabolic process, in Heart (PMID 29035754)
- Copper Sulfate results in increased lipid catabolic process, in Liver (PMID 29569195)
- Copper Sulfate results in increased lipid catabolic process, in Duodenum (PMID 29705531)
- Copper Sulfate results in increased lipid catabolic process, in Jejunum (PMID 29705531)
- Copper Sulfate results in increased lipid catabolic process, in Ileum (PMID 29705531)
- Copper Sulfate results in increased lipid catabolic process, in Wings, Animal (PMID 29778937)
- Copper Sulfate results in increased lipid catabolic process, in Leg (PMID 29778937)
- Copper Sulfate results in increased lipid catabolic process, in Thymus Gland (PMID 30543957)
- [Arsenic Trioxide co-treated with Copper Sulfate] results in decreased mitochondrion organization (PMID 29778937)
- [Arsenic Trioxide co-treated with Copper Sulfate] results in decreased mitochondrion organization, in Thymus Gland (PMID 30543957)
- Copper Sulfate results in decreased mitochondrion organization (PMID 29778937)
- Copper Sulfate results in decreased mitochondrion organization, in Thymus Gland (PMID 30543957)
- Acetylcysteine inhibits the reaction [Copper Sulfate results in increased nitric oxide biosynthetic process], in Hepatocytes, Cells, Cultured (PMID 30389602)
- Copper Sulfate results in increased nitric oxide biosynthetic process, in Hepatocytes, Cells, Cultured (PMID 30389602)
- Acetylcysteine inhibits the reaction [Copper Sulfate results in increased reactive oxygen species biosynthetic process], in Hepatocytes, Cells, Cultured (PMID 30389602)
- Copper Sulfate results in increased reactive oxygen species biosynthetic process, in Hepatocytes, Cells, Cultured (PMID 30389602)
- Acetylcysteine inhibits the reaction [Copper Sulfate affects regulation of mitochondrial membrane potential], in Hepatocytes, Cells, Cultured (PMID 30389602)
- Copper Sulfate affects regulation of mitochondrial membrane potential, in Hepatocytes, Cells, Cultured (PMID 30389602)
- [Acetylcysteine co-treated with Copper Sulfate] results in increased superoxide dismutase activity, in Hepatocytes, Cells, Cultured (PMID 30389602)
- [Arsenic Trioxide co-treated with Copper Sulfate] affects superoxide dismutase activity, in Liver (PMID 29569195)
- [Arsenic Trioxide co-treated with Copper Sulfate] results in decreased superoxide dismutase activity, in Cerebrum (PMID 29054015)
- [Arsenic Trioxide co-treated with Copper Sulfate] results in decreased superoxide dismutase activity, in Cerebellum (PMID 29054015)
- [Arsenic Trioxide co-treated with Copper Sulfate] results in decreased superoxide dismutase activity, in Brain Stem (PMID 29054015)
- [Arsenic Trioxide co-treated with Copper Sulfate] results in decreased superoxide dismutase activity, in Muscle, Skeletal (PMID 30096535)
- [Arsenic Trioxide co-treated with Copper Sulfate] results in decreased superoxide dismutase activity, in Thymus Gland (PMID 30543957)
- [Arsenic Trioxide co-treated with Copper Sulfate] results in decreased superoxide dismutase activity, in Rectum (PMID 31473897)
- Arsenic Trioxide promotes the reaction [Copper Sulfate results in decreased superoxide dismutase activity], in Heart (PMID 29035754)
- Arsenic Trioxide promotes the reaction [Copper Sulfate results in decreased superoxide dismutase activity], in Rectum (PMID 31473897)
- Copper Sulfate affects superoxide dismutase activity, in Liver (PMID 29569195)
- Copper Sulfate promotes the reaction [Arsenic Trioxide results in decreased superoxide dismutase activity], in Rectum (PMID 31473897)
- Copper Sulfate results in decreased superoxide dismutase activity, in Cerebrum (PMID 29054015)
- Copper Sulfate results in decreased superoxide dismutase activity, in Cerebellum (PMID 29054015)
- Copper Sulfate results in decreased superoxide dismutase activity, in Brain Stem (PMID 29054015)
- Copper Sulfate results in decreased superoxide dismutase activity, in Heart (PMID 29035754)
- Copper Sulfate results in decreased superoxide dismutase activity, in Muscle, Skeletal (PMID 30096535)
- Copper Sulfate results in decreased superoxide dismutase activity, in Thymus Gland (PMID 30543957)
- Copper Sulfate results in decreased superoxide dismutase activity, in Rectum (PMID 31473897)
- Copper Sulfate results in increased superoxide dismutase activity, in Hepatocytes, Cells, Cultured (PMID 30389602)
- [Arsenic Trioxide co-treated with Copper Sulfate] results in decreased vacuole organization, in Thymus Gland (PMID 30543957)
- Copper Sulfate results in decreased vacuole organization, in Thymus Gland (PMID 30543957)
